MNXR135340: Biotin:apo-[propionyl-CoA:carbon-dioxide ligase (ADP-forming)]

Reaction: diphosphate (MNXM11) + H(+) (MNXM1) + AMP (MNXM728294) + Holo-[propionyl-CoA-carboxylase (ATP-hydrolysing)] (MNXM96160) = biotin (MNXM304) + ATP (MNXM3) + Apo-[propionyl-CoA-carboxylase (ATP-hydrolysing)] (MNXM96177)
Mass and charge balanced.
Compounds:
- diphosphate (MNXM11; chebi:33019), HO7P2, charge -3, SMILES [H]OP(=O)([O-])OP(=O)([O-])[O-]
- H(+) (MNXM1; mnx:PROTON), H, charge 1, SMILES [H+]
- AMP (MNXM728294; chebi:456215), C10H12N5O7P, charge -2, SMILES NC1=NC=NC2=C1N=CN2[C@@H]1O[C@H](COP(=O)([O-])[O-])[C@@H](O)[C@H]1O
- Holo-[propionyl-CoA-carboxylase (ATP-hydrolysing)] (MNXM96160; seedM:cpd12597), C17H27N5O4S*2, charge 0, SMILES [*]NC(=O)[C@H](CCCCNC(=O)CCCC[C@@H]1SCC2NC(=O)NC21)NC([*])=O
- biotin (MNXM304; chebi:57586), C10H15N2O3S, charge -1, SMILES O=C([O-])CCCC[C@@H]1SC[C@@H]2NC(=O)N[C@@H]21
- ATP (MNXM3; chebi:30616), C10H12N5O13P3, charge -4, SMILES NC1=NC=NC2=C1N=CN2[C@@H]1O[C@H](COP(=O)([O-])OP(=O)([O-])OP(=O)([O-])[O-])[C@@H](O)[C@H]1O
- Apo-[propionyl-CoA-carboxylase (ATP-hydrolysing)] (MNXM96177; seedM:cpd12608), C7H14N3O2*2, charge 1, SMILES [*]NC(=O)[C@H](CCCC[NH3+])NC([*])=O
EC numbers: 6.3.4.10 (biotin--[propionyl-CoA-carboxylase (ATP-hydrolyzing)] ligase)

The same reaction in each source database:
- ModelSEED rxn06734 (Biotin:apo-[propionyl-CoA:carbon-dioxide ligase (ADP-forming)]; R04582): ATP + BIOT + Apo-[propionyl-CoA-carboxylase (ATP-hydrolysing)] = PPi + AMP + 2 H+ + Holo-[propionyl-CoA-carboxylase (ATP-hydrolysing)]
